A glycan

Properties
Composition: (Ala)1 (Glc)1 (GlcNAc)1 (Gro)1 (ManNAc)1 (Rib-ol)2 (*)1 (P)3 (PP-Und)1

Pathways
Teichoic acid biosynthesis (map00552)

The glycan described above: (Ala)1 (Glc)1 (GlcNAc)1 (Gro)1 (ManNAc)1 (Rib-ol)2 (*)1 (P)3 (PP-Und)1
KEGG glycan G13171

References
Brown S et al. Wall teichoic acids of gram-positive bacteria. Annu Rev Microbiol 67:313-36 (2013) PMID:24024634
Reichmann NT et al. Revised mechanism of D-alanine incorporation into cell wall polymers in Gram-positive bacteria. Microbiology (Reading) 159:1868-1877 (2013) PMID:23858088
